C1b-C4a:*-*:O1a+S2a-O4a+S2a
KEGG reaction class RC01715 (atom-type changes at the reaction centre, the different atoms and the matched atoms)

Substrate-product pairs
- S-Formylglutathione / S-(Hydroxymethyl)glutathione
- S-Formylmycothiol / S-(Hydroxymethyl)mycothiol

Reactions
- S-(Hydroxymethyl)glutathione + NAD+ <=> S-Formylglutathione + NADH + H+ (R06983)
- S-(Hydroxymethyl)glutathione + NADP+ <=> S-Formylglutathione + NADPH + H+ (R07140)
- S-(Hydroxymethyl)mycothiol + NAD+ <=> S-Formylmycothiol + NADH + H+ (R09129)

Pathways
- Methane metabolism (rn00680)
- Metabolic pathways (rn01100)
- Microbial metabolism in diverse environments (rn01120)

Orthologs
- S-(hydroxymethyl)glutathione dehydrogenase / alcohol dehydrogenase [EC:1.1.1.284 1.1.1.1] (K00121)
- S-(hydroxymethyl)mycothiol dehydrogenase [EC:1.1.1.306] (K00153)
